puerarin
organism not stated, Comparative Toxicogenomics Database, MeSH C033607

Puerarin binds to protein:
- ESR2 (PMID 25828059)

Effects on cell and tissue processes:
- puerarin results in decreased acrosome reaction, in Spermatozoa (PMID 25828059)
